Regulator: TOP1 (DNA topoisomerase I)
Organism: Homo sapiens
Source: CollecTRI2
Regulator class: candidate transcription cofactor
Content: signed links from curated resources and from text mining of abstracts (ExTRI2); counts in brackets are statements of an increase or a decrease

Activated targets (4):
- ASNS (asparagine synthetase (glutamine-hydrolyzing)): ExTRI2 (2 up, 0 down); PMID 17875716
- TOPORS (TOP1 binding arginine/serine rich protein, E3 ubiquitin ligase): ExTRI2; PMID 15735665
- GLI1 (GLI family zinc finger 1): ExTRI2; PMID 34649567
- TOP2A (DNA topoisomerase II alpha): ExTRI2; PMID 18454051

Repressed targets (3):
- BMAL1 (basic helix-loop-helix ARNT like 1): ExTRI2, SIGNOR (0 up, 4 down); PMID 22904072
- HIF1A (hypoxia inducible factor 1 subunit alpha): ExTRI2 (1 up, 3 down); PMID 19854946, 19148680, 14983893, 21897117
- MYC (MYC proto-oncogene, bHLH transcription factor): ExTRI2 (2 up, 1 down); PMID 35687110, 35844787

Targets with no sign in the literature, given a positive sign by the database's default rules (2):
- TDP1 (tyrosyl-DNA phosphodiesterase 1): ExTRI2; PMID 18473723, 25819333, 27933897, 32786885
- CXCL8 (C-X-C motif chemokine ligand 8): ExTRI2; PMID 31242600
